A biochemical reaction

## Equation
(5-L-Glutamyl)-peptide + Amino acid <=> Peptide + 5-L-Glutamyl amino acid

## Compounds
* Peptide (C00012, C2H4NO2R(C2H2NOR)n)
* Amino acid (C00045, C2H4NO2R)
* (5-L-Glutamyl)-peptide (C03193, C7H11N2O5R(C2H2NOR)n)
* 5-L-Glutamyl amino acid (C03363, C7H11N2O5R)

## Substrate-product pairs
* Peptide / (5-L-Glutamyl)-peptide (RC00064)
* Amino acid / 5-L-Glutamyl amino acid (RC00064)

This reaction is (5-L-glutamyl)-peptide:amino-acid 5-glutamyltransferase.
KEGG reaction R04159

## Enzymes
* gamma-glutamyltransferase (EC 2.3.2.2)

## Cross-references
* RHEA: 23907
